Deoxyhypusine synthase (gene DHPS, UniProt Q6EWQ6, BMDBP00127)

Organism: Bos taurus
Type: enzyme
EC: 2.5.1.46
General function: Posttranslational modification, protein turnover, chaperones
Specific function: Catalyzes the NAD-dependent oxidative cleavage of spermidine and the subsequent transfer of the butylamine moiety of spermidine to the epsilon-amino group of a critical lysine residue of the eIF-5A precursor protein to form the intermediate deoxyhypusine residue. This is the first step of the post-translational modification of that lysine into an unusual amino acid residue named hypusine. Hypusination is unique to mature eIF-5A factor and is essential for its function.

Associated metabolites:
1,3-Diaminopropane; NAD; Spermidine

Pathways:
EIF5A hypusination; Protein modification